D-glucuronate degradation II (MetaCyc pathway; reactions matched in BKMS-react)

1. beta-D-glucuronate + NAD+ = D-glucaro-1,5-lactone + NADH + H+
   enzyme: uronate dehydrogenase (EC 1.1.1.203)
   note: natural substrates
   ids: MetaCyc RXN-11407; BRENDA BR51163
2. D-galactaro-1,4-lactone = 5-dehydro-4-deoxy-D-glucarate
   enzyme: D-galactarolactone cycloisomerase (EC 5.5.1.27)
   note: natural substrates
   ids: MetaCyc RXN-15902,RXN-15907; BRENDA BR51429,BR51430
3. D-glucaro-1,5-lactone = D-glucaro-1,4-lactone
   enzyme: spontaneous reaction (EC 0.0.0.0); D-galactarolactone isomerase (EC 5.4.1.4)
   note: natural substrates
   ids: MetaCyc RXN-15905; BRENDA BR52871
4. 5-Dehydro-4-deoxy-D-glucarate = 2,5-dioxopentanoate + H2O + CO2
   enzyme: 5-dehydro-4-deoxyglucarate dehydratase (EC 4.2.1.41) [Bacillus subtilis subsp. subtilis str. 168 ycbC]
   note: natural substrates
   ids: KEGG R02279; MetaCyc 4.2.1.41-RXN; SABIO-RK 2244; BRENDA BR420
5. 2,5-dioxopentanoate + NADP+ + H2O = 2-oxoglutarate + NADPH + H+
   enzyme: succinate-semialdehyde dehydrogenase [NAD(P)+] (EC 1.2.1.16) [Saccharomyces cerevisiae S288C UGA2; Escherichia coli K-12 sad]; succinate-semialdehyde dehydrogenase (NAD+) (EC 1.2.1.24) [Homo sapiens ALDH2, ALDH5A1; Mus musculus Aldh2, Aldh5a1; Escherichia coli K-12 puuC; Arabidopsis thaliana ALDH5F1]; 2,5-dioxovalerate dehydrogenase (EC 1.2.1.26) [Bacillus subtilis subsp. subtilis str. 168 gucD]; aldehyde dehydrogenase (NAD+) (EC 1.2.1.3) [Homo sapiens ALDH1A1, ALDH1B1, ALDH3A2, ALDH3B2, ALDH7A1, ALDH9A1, ALDH2; Mus musculus Aldh1a1, Aldh1a7, Aldh1b1, Aldh3a2, Aldh3b2, Aldh3b3, Aldh7a1, Aldh9a1, Aldh2; Saccharomyces cerevisiae S288C ALD2, ALD3, HFD1; Arabidopsis thaliana ALDH22A1, ALDH2B4, ALDH2B7, ALDH2C4, ALDH3F1, ALDH3H1, ALDH3I1, ALDH7B4; Bacillus subtilis subsp. subtilis str. 168 ywdH, aldX, dhaS, aldY]
   note: natural substrates
   ids: KEGG R00264; MetaCyc 25-DIOXOVALERATE-DEHYDROGENASE-RXN,RXN-8775; SABIO-RK 769; BRENDA BR29396
Gene names in square brackets are Swiss-Prot proteins with that EC number.